# 15(S)-HPETE <=> 11H-14,15-EETA
KEGG reaction R07043

## Equation
15(S)-HPETE <=> 11H-14,15-EETA

## Compounds
- 15(S)-HPETE (C05966, C20H32O4)
- 11H-14,15-EETA (C14813, C20H32O4)

## Substrate-product pairs
- 15(S)-HPETE / 11H-14,15-EETA (RC01723)

## Pathways
- Arachidonic acid metabolism (map00590)
- Metabolic pathways (map01100)

## Enzymes
- unspecific monooxygenase (EC 1.14.14.1)

## Orthologs
- cytochrome P450 family 2 subfamily C (CYP2C, K07413): human CYP2C19, CYP2C8, CYP2C9, CYP2C18
- cytochrome P450 family 2 subfamily J (CYP2J, K07418): human CYP2J2
- cytochrome P450 family 2 subfamily C8 (CYP2C8, K17718): human CYP2C8

## Comment
- CYP2J2/5/9, CYP2C8/11
